Pathway figure: Complement and Periodontitis
Paper: Complement and Periodontitis. George Hajishengallis. Biochem Pharmacol. ;80(12):1992-2001. PMC2955993, Fig. 1
Possible Homo sapiens genes, matched automatically to the figure's text: C1S, C2, C3, CD46, FH, CR1, C5, CD59

Caption: All three pathways converge at the third component of complement (C3) which is activated by pathway-specific C3 convertases []. The classical pathway is initiated by antigen-antibody (Ag-Ab) complexes and requires the participation of C1, C2, and C4. The lectin pathway is triggered through interaction of the mannose-binding lectin (MBL) with specific microbial carbohydrate groups, followed by activation of MBL-associated serine proteases (MASPs) and cleavage of C2 and C4. The alternative pathway is initiated by spontaneously hydrolyzed C3 [C3(H2O)] which can thereby form a complex with factor B (fB), followed by fB cleavage by factor D (fD) and formation of the initial alternative pathway C3 convertase []. Morerover, the alternative pathway can be induced by bacterial lipopolysacharide and lipooligosacharide in a properdin-dependent way []. Proteolytic cleavage of a series of proteins downstream of C3 leads to the generation of potent effector molecules. These include the inflammatory anaphylatoxins C3a and C5a, which activate specific receptors (C3aR and C5aR, respectively), although C5a also interacts with the so-called C5a receptor-like 2 (C5L2), which appears to mediate both regulatory and proinflammatory effects [–]. In the terminal pathway, C5b initiates the assembly of the C5b-9 membrane attack complex (MAC), which in turn induces microbial cell lysis [] or host cell signaling at sublytic concentrations [, ]. Complement activation is regulated at multiple steps by various regulatory proteins, as indicated by the characteristic inhibitory symbols. C1NH, C1 inhibitor; C4BP, C4b-binding protein; CR1; complement receptor 1; DAF, decay accelerating factor; fH, factor H; FHR-1, fH-related protein 1.
